# DMC1
Organism: Homo sapiens
Identifier: Q14565
Protein name: Meiotic recombination protein DMC1 homolog

Regulation collected from pathway and interaction resources:
AR (Androgen receptor) regulates transcription of DMC1 [HTRIdb; PMID 20610535]
BRCA2 (Breast cancer type 2 susceptibility protein) regulates transcription of DMC1 [TRRUST; PMID 17541404]
Binding partners, no direction known: BRCA2 [BioGRID, DIP, HINT, IntAct, Lit-BM-17, SPIKE; PMID 26976601, 20729832, 17541404, 20400477]; DMC1 [BioGRID, HINT, HPRD, IntAct; PMID 33446654, 15125839, 15917243, 18566005, 23545642, 25502805, 25416956, 31515488]; GORASP2 [HuRI, IntAct; PMID 25416956, 31515488, 32296183]; KCTD17 [HINT, IntAct; PMID 25910212, 25416956, 31515488]; NIF3L1 [HINT, HuRI, IntAct; PMID 25910212, 25416956, 32296183]; PSMA3 [HINT, IntAct; PMID 25910212, 25416956, 31515488]; RAD51 [HINT, HPRD, Lit-BM-17; PMID 10562567, 15489243, 17541404, 33961781, 26186194]; RAD51AP1 [BioGRID, DIP, HINT, IntAct; PMID 21307306, 21903585]; RAD54B [HPRD, SPIKE; PMID 15164066, 16189514]; RPA1 [DIP, HPRD; PMID 9826763]; SDCBP [HINT, IntAct; PMID 25910212, 25416956, 31515488]

Intercellular roles and location: intracellular